Reactions with no subsystem in Papiliotrema laurentii (part 3 of 8)
Subsystem of papla-GEM, a genome-scale metabolic model of Papiliotrema laurentii. It holds 1432 reactions and 325 genes.

- triglyceride (1-18:1, 2-18:1, 3-18:1) + H2O → diglyceride (1-18:1, 2-18:1) + H+ + oleate in the lipid particle. TAG lipase (1-18:1, 2-18:1, 3-18:1), lipid particle, encoded by PAPLA_00532.
- diglyceride (1-18:1, 2-18:1) + H2O → 1-monoglyceride (18:1) + H+ + oleate in the lipid particle. DAG lipase (1-18:1, 2-18:1), lipid particle, encoded by PAPLA_00532.
- 1-monoglyceride (18:1) + H2O → H+ + palmitate + glycerol in the lipid particle. MAG lipase (1-18:1:0), lipid particle, encoded by PAPLA_03769.
- linoleoyl-CoA + diglyceride (1-18:1, 2-18:1) → triglyceride (1-18:1, 2-18:1, 3-18:2) + CoA in the lipid particle. diacylglycerol acyltransferase (1-18:1, 2-18:1, 3-18:2), lipid particle, no gene assigned.
- triglyceride (1-18:1, 2-18:1, 3-18:2) + H2O → linoleate + diglyceride (1-18:1, 2-18:1) + H+ in the lipid particle. TAG lipase (1-18:1, 2-18:1, 3-18:2), lipid particle, encoded by PAPLA_00532.
- diglyceride (1-18:1, 2-18:2) + oleoyl-CoA → triglyceride (1-18:1, 2-18:2, 3-18:1) + CoA in the lipid particle. diacylglycerol acyltransferase (1-18:1, 2-18:2, 3-18:1), lipid particle, no gene assigned.
- triglyceride (1-18:1, 2-18:2, 3-18:1) + H2O → diglyceride (1-18:1, 2-18:2) + H+ + oleate in the lipid particle. TAG lipase (1-18:1, 2-18:2, 3-18:1), lipid particle, encoded by PAPLA_00532.
- diglyceride (1-18:1, 2-18:2) + H2O → linoleate + 1-monoglyceride (18:1) + H+ in the lipid particle. DAG lipase (1-18:1, 2-18:2), lipid particle, encoded by PAPLA_00532.
- linoleoyl-CoA + diglyceride (1-18:1, 2-18:2) → triglyceride (1-18:1, 2-18:2, 3-18:2) + CoA in the lipid particle. diacylglycerol acyltransferase (1-18:1, 2-18:2, 3-18:2), lipid particle, no gene assigned.
- triglyceride (1-18:1, 2-18:2, 3-18:2) + H2O → linoleate + diglyceride (1-18:1, 2-18:2) + H+ in the lipid particle. TAG lipase (1-18:1, 2-18:2, 3-18:2), lipid particle, encoded by PAPLA_00532.
- dihydroxyacetone phosphate + oleoyl-CoA → acylglycerone phosphate (18:1) + CoA in the lipid particle. dihydroxyacetone phosphate acyltransferase (18:1), lipid particle, no gene assigned.
- glycerol 3-phosphate + oleoyl-CoA → 1-acyl-sn-glycerol 3-phosphate (18:1) + CoA in the lipid particle. glycerol-3-phosphate acyltransferase (18:1), lipid particle, no gene assigned.
- oleoyl-CoA + 1-acylglycerophosphoethanolamine (16:0) → CoA + phosphatidylethanolamine (1-16:0, 2-18:1) in the lipid particle. lysoPE (1-16:0) oleoyl-CoA acyltransferase, lipid particle, encoded by PAPLA_05298 or PAPLA_06204.
- H2O + phosphatidylethanolamine (1-16:0, 2-18:1) → H+ + oleate + 1-acylglycerophosphoethanolamine (16:0) in the lipid particle. PE phospholipase A2 (1-16:0, 2-18:1), lipid particle, encoded by PAPLA_03757.
- linoleoyl-CoA + 1-acylglycerophosphoethanolamine (16:0) → phosphatidylethanolamine (1-16:0, 2-18:2) + CoA in the lipid particle. lysoPE (1-16:0) linoleoyl-CoA acyltransferase, lipid particle, encoded by PAPLA_05298 or PAPLA_06204.
- phosphatidylethanolamine (1-16:0, 2-18:2) + H2O → linoleate + H+ + 1-acylglycerophosphoethanolamine (16:0) in the lipid particle. PE phospholipase A2 (1-16:0, 2-18:2), lipid particle, encoded by PAPLA_03757.
- 1-acylglycerophosphoethanolamine (16:0) [endoplasmic reticulum membrane] ⇌ 1-acylglycerophosphoethanolamine (16:0) [lipid particle]. 1-acylglycerophosphoethanolamine (16:0) transport, ER membrane-lipid particle, no gene assigned.
- phosphatidylethanolamine (1-16:0, 2-18:2) [endoplasmic reticulum membrane] ⇌ phosphatidylethanolamine (1-16:0, 2-18:2) [lipid particle]. phosphatidylethanolamine (1-16:0, 2-18:2) transport, ER membrane-lipid particle, no gene assigned.
- phosphatidylethanolamine (1-16:0, 2-18:1) [endoplasmic reticulum membrane] ⇌ phosphatidylethanolamine (1-16:0, 2-18:1) [lipid particle]. phosphatidylethanolamine (1-16:0, 2-18:1) transport, ER membrane-lipid particle, no gene assigned.
- oleoyl-CoA + 1-acylglycerophosphoethanolamine (18:0) → CoA + phosphatidylethanolamine (1-18:0, 2-18:1) in the lipid particle. lysoPE (1-18:0) oleoyl-CoA acyltransferase, lipid particle, encoded by PAPLA_05298 or PAPLA_06204.
- H2O + phosphatidylethanolamine (1-18:0, 2-18:1) → H+ + oleate + 1-acylglycerophosphoethanolamine (18:0) in the lipid particle. PE phospholipase A2 (1-18:0, 2-18:1), lipid particle, encoded by PAPLA_03757.
- linoleoyl-CoA + 1-acylglycerophosphoethanolamine (18:0) → phosphatidylethanolamine (1-18:0, 2-18:2) + CoA in the lipid particle. lysoPE (1-18:0) linoleoyl-CoA acyltransferase, lipid particle, encoded by PAPLA_05298 or PAPLA_06204.
- phosphatidylethanolamine (1-18:0, 2-18:2) + H2O → linoleate + H+ + 1-acylglycerophosphoethanolamine (18:0) in the lipid particle. PE phospholipase A2 (1-18:0, 2-18:2), lipid particle, encoded by PAPLA_03757.
- 1-acylglycerophosphoethanolamine (18:0) [endoplasmic reticulum membrane] ⇌ 1-acylglycerophosphoethanolamine (18:0) [lipid particle]. 1-acylglycerophosphoethanolamine (18:0) transport, ER membrane-lipid particle, no gene assigned.
- phosphatidylethanolamine (1-18:0, 2-18:2) [endoplasmic reticulum membrane] ⇌ phosphatidylethanolamine (1-18:0, 2-18:2) [lipid particle]. phosphatidylethanolamine (1-18:0, 2-18:2) transport, ER membrane-lipid particle, no gene assigned.
- phosphatidylethanolamine (1-18:0, 2-18:1) [endoplasmic reticulum membrane] ⇌ phosphatidylethanolamine (1-18:0, 2-18:1) [lipid particle]. phosphatidylethanolamine (1-18:0, 2-18:1) transport, ER membrane-lipid particle, no gene assigned.
- 1-acylglycerophosphoethanolamine (18:1) + oleoyl-CoA → phosphatidylethanolamine (1-18:1, 2-18:1) + CoA in the lipid particle. lysoPE (1-18:1) oleoyl-CoA acyltransferase, lipid particle, encoded by PAPLA_05298 or PAPLA_06204.
- phosphatidylethanolamine (1-18:1, 2-18:1) + H2O → 1-acylglycerophosphoethanolamine (18:1) + H+ + oleate in the lipid particle. PE phospholipase A2 (1-18:1, 2-18:1), lipid particle, encoded by PAPLA_03757.
- linoleoyl-CoA + 1-acylglycerophosphoethanolamine (18:1) → phosphatidylethanolamine (1-18:1, 2-18:2) + CoA in the lipid particle. lysoPE (1-18:1) linoleoyl-CoA acyltransferase, lipid particle, encoded by PAPLA_05298 or PAPLA_06204.
- phosphatidylethanolamine (1-18:1, 2-18:2) + H2O → linoleate + 1-acylglycerophosphoethanolamine (18:1) + H+ in the lipid particle. PE phospholipase A2 (1-18:1, 2-18:2), lipid particle, encoded by PAPLA_03757.
- H2O + 1-monoglyceride (16:0) → H+ + palmitate + glycerol in the lipid particle. MAG lipase (1-16:0:0), lipid particle, encoded by PAPLA_03769.
- 1-monoglyceride (16:0) [endoplasmic reticulum membrane] ⇌ 1-monoglyceride (16:0) [lipid particle]. 1-monoglyceride (16:0) transport, ER membrane-lipid particle, no gene assigned.
- linoleoyl-CoA + diglyceride (1-16:0, 2-18:2) → triglyceride (1-16:0, 2-18:2, 3-18:2) + CoA in the lipid particle. diacylglycerol acyltransferase (1-16:0, 2-18:2, 3-18:2), lipid particle, no gene assigned.
- triglyceride (1-16:0, 2-18:2, 3-18:2) + H2O → linoleate + diglyceride (1-16:0, 2-18:2) + H+ in the lipid particle. TAG lipase (1-16:0, 2-18:2, 3-18:2), lipid particle, encoded by PAPLA_00532.
- diglyceride (1-16:0, 2-18:2) [endoplasmic reticulum membrane] ⇌ diglyceride (1-16:0, 2-18:2) [lipid particle]. diglyceride (1-16:0, 2-18:2) transport, ER membrane-lipid particle, no gene assigned.
- triglyceride (1-16:0, 2-18:2, 3-18:1) [endoplasmic reticulum membrane] → 0.28044 C18:2 chain [cytoplasm] + 0.85737 triglyceride backbone [cytoplasm] + 0.25642 C16:0 chain [cytoplasm] + 0.28246 C18:1 chain [cytoplasm]. triglyceride (1-16:0, 2-18:2, 3-18:1) [endoplasmic reticulum membrane] SLIME rxn, no gene assigned.
- diglyceride (1-16:0, 2-18:1) + phosphatidylethanolamine (1-16:0, 2-18:1) ⇌ triglyceride (1-16:0, 2-18:1, 3-18:1) + 1-acylglycerophosphoethanolamine (16:0) in the endoplasmic reticulum membrane. PE (1-16:0, 2-18:1) diacylglycerol (1-16:0, 2-18:1) acyltransferase, endoplasmic reticulum membrane, encoded by PAPLA_04447.
- diglyceride (1-16:0, 2-18:1) + phosphatidylcholine (1-16:0, 2-18:1) ⇌ triglyceride (1-16:0, 2-18:1, 3-18:1) + 1-acylglycerophosphocholine (16:0) in the endoplasmic reticulum membrane. PC (1-16:0, 2-18:1) diacylglycerol (1-16:0, 2-18:1) acyltransferase, endoplasmic reticulum membrane, encoded by PAPLA_04447.
- phosphatidylcholine (1-18:1, 2-18:1) + diglyceride (1-16:0, 2-18:1) ⇌ 1-acylglycerophosphocholine (18:1) + triglyceride (1-16:0, 2-18:1, 3-18:1) in the endoplasmic reticulum membrane. PC (1-18:1, 2-18:1) diacylglycerol (1-16:0, 2-18:1) acyltransferase, endoplasmic reticulum membrane, encoded by PAPLA_04447.
- 1-acylglycerophosphocholine (18:1) + H2O → H+ + oleate + sn-glycero-3-phosphocholine in the endoplasmic reticulum membrane. LPC phospholipase B (18:1), endoplasmic reticulum membrane, encoded by PAPLA_03331 or PAPLA_03332.
- sn-glycero-3-phosphocholine [endoplasmic reticulum membrane] ⇌ sn-glycero-3-phosphocholine [cytoplasm]. sn-glycero-3-phosphocholine transport, ER membrane-cytoplasm, no gene assigned.
- sn-glycero-3-phosphocholine [cell envelope] ⇌ sn-glycero-3-phosphocholine [cytoplasm]. sn-glycero-3-phosphocholine transport, cell envelope-cytoplasm, no gene assigned.
- diglyceride (1-16:0, 2-18:2) + phosphatidylcholine (1-18:1, 2-18:2) ⇌ triglyceride (1-16:0, 2-18:2, 3-18:2) + 1-acylglycerophosphocholine (18:1) in the endoplasmic reticulum membrane. PC (1-18:1, 2-18:2) diacylglycerol (1-16:0, 2-18:2) acyltransferase, endoplasmic reticulum membrane, encoded by PAPLA_04447.
- diglyceride (1-16:0, 2-18:2) + phosphatidylcholine (1-16:0, 2-18:2) ⇌ triglyceride (1-16:0, 2-18:2, 3-18:2) + 1-acylglycerophosphocholine (16:0) in the endoplasmic reticulum membrane. PC (1-16:0, 2-18:2) diacylglycerol (1-16:0, 2-18:2) acyltransferase, endoplasmic reticulum membrane, encoded by PAPLA_04447.
- diglyceride (1-16:0, 2-18:2) + phosphatidylethanolamine (1-16:0, 2-18:2) ⇌ triglyceride (1-16:0, 2-18:2, 3-18:2) + 1-acylglycerophosphoethanolamine (16:0) in the endoplasmic reticulum membrane. PE (1-16:0, 2-18:2) diacylglycerol (1-16:0, 2-18:2) acyltransferase, endoplasmic reticulum membrane, encoded by PAPLA_04447.
- diglyceride (1-16:0, 2-18:2) + phosphatidylethanolamine (1-18:1, 2-18:2) ⇌ triglyceride (1-16:0, 2-18:2, 3-18:2) + 1-acylglycerophosphoethanolamine (18:1) in the endoplasmic reticulum membrane. PE (1-18:1, 2-18:2) diacylglycerol (1-16:0, 2-18:2) acyltransferase, endoplasmic reticulum membrane, encoded by PAPLA_04447.
- triglyceride (1-16:0, 2-18:2, 3-18:2) [endoplasmic reticulum membrane] → 0.56088 C18:2 chain [cytoplasm] + 0.85535 triglyceride backbone [cytoplasm] + 0.25642 C16:0 chain [cytoplasm]. triglyceride (1-16:0, 2-18:2, 3-18:2) [endoplasmic reticulum membrane] SLIME rxn, no gene assigned.
- diglyceride (1-18:1, 2-18:1) + phosphatidylethanolamine (1-18:1, 2-18:1) ⇌ triglyceride (1-18:1, 2-18:1, 3-18:1) + 1-acylglycerophosphoethanolamine (18:1) in the endoplasmic reticulum membrane. PE (1-18:1, 2-18:1) diacylglycerol (1-18:1, 2-18:1) acyltransferase, endoplasmic reticulum membrane, encoded by PAPLA_04447.
- diglyceride (1-18:1, 2-18:1) + phosphatidylcholine (1-16:0, 2-18:1) ⇌ triglyceride (1-18:1, 2-18:1, 3-18:1) + 1-acylglycerophosphocholine (16:0) in the endoplasmic reticulum membrane. PC (1-16:0, 2-18:1) diacylglycerol (1-18:1, 2-18:1) acyltransferase, endoplasmic reticulum membrane, encoded by PAPLA_04447.
- diglyceride (1-18:1, 2-18:1) + phosphatidylcholine (1-18:1, 2-18:1) ⇌ triglyceride (1-18:1, 2-18:1, 3-18:1) + 1-acylglycerophosphocholine (18:1) in the endoplasmic reticulum membrane. PC (1-18:1, 2-18:1) diacylglycerol (1-18:1, 2-18:1) acyltransferase, endoplasmic reticulum membrane, encoded by PAPLA_04447.
- diglyceride (1-18:1, 2-18:1) + phosphatidylethanolamine (1-16:0, 2-18:1) ⇌ triglyceride (1-18:1, 2-18:1, 3-18:1) + 1-acylglycerophosphoethanolamine (16:0) in the endoplasmic reticulum membrane. PE (1-16:0, 2-18:1) diacylglycerol (1-18:1, 2-18:1) acyltransferase, endoplasmic reticulum membrane, encoded by PAPLA_04447.
- triglyceride (1-18:1, 2-18:1, 3-18:1) [endoplasmic reticulum membrane] → 0.88543 triglyceride backbone [cytoplasm] + 0.84738 C18:1 chain [cytoplasm]. triglyceride (1-18:1, 2-18:1, 3-18:1) [endoplasmic reticulum membrane] SLIME rxn, no gene assigned.
- phosphatidylethanolamine (1-16:0, 2-18:2) + diglyceride (1-18:1, 2-18:1) ⇌ triglyceride (1-18:1, 2-18:1, 3-18:2) + 1-acylglycerophosphoethanolamine (16:0) in the endoplasmic reticulum membrane. PE (1-16:0, 2-18:2) diacylglycerol (1-18:1, 2-18:1) acyltransferase, endoplasmic reticulum membrane, encoded by PAPLA_04447.
- phosphatidylcholine (1-16:0, 2-18:2) + diglyceride (1-18:1, 2-18:1) ⇌ triglyceride (1-18:1, 2-18:1, 3-18:2) + 1-acylglycerophosphocholine (16:0) in the endoplasmic reticulum membrane. PC (1-16:0, 2-18:2) diacylglycerol (1-18:1, 2-18:1) acyltransferase, endoplasmic reticulum membrane, encoded by PAPLA_04447.
- diglyceride (1-18:1, 2-18:1) + phosphatidylcholine (1-18:1, 2-18:2) ⇌ triglyceride (1-18:1, 2-18:1, 3-18:2) + 1-acylglycerophosphocholine (18:1) in the endoplasmic reticulum membrane. PC (1-18:1, 2-18:2) diacylglycerol (1-18:1, 2-18:1) acyltransferase, endoplasmic reticulum membrane, encoded by PAPLA_04447.
- diglyceride (1-18:1, 2-18:1) + phosphatidylethanolamine (1-18:1, 2-18:2) ⇌ triglyceride (1-18:1, 2-18:1, 3-18:2) + 1-acylglycerophosphoethanolamine (18:1) in the endoplasmic reticulum membrane. PE (1-18:1, 2-18:2) diacylglycerol (1-18:1, 2-18:1) acyltransferase, endoplasmic reticulum membrane, encoded by PAPLA_04447.
- triglyceride (1-18:1, 2-18:1, 3-18:2) [endoplasmic reticulum membrane] → 0.28044 C18:2 chain [cytoplasm] + 0.88341 triglyceride backbone [cytoplasm] + 0.56492 C18:1 chain [cytoplasm]. triglyceride (1-18:1, 2-18:1, 3-18:2) [endoplasmic reticulum membrane] SLIME rxn, no gene assigned.
- diglyceride (1-18:1, 2-18:2) + phosphatidylethanolamine (1-18:1, 2-18:1) ⇌ triglyceride (1-18:1, 2-18:2, 3-18:1) + 1-acylglycerophosphoethanolamine (18:1) in the endoplasmic reticulum membrane. PE (1-18:1, 2-18:1) diacylglycerol (1-18:1, 2-18:2) acyltransferase, endoplasmic reticulum membrane, encoded by PAPLA_04447.
- diglyceride (1-18:1, 2-18:2) + phosphatidylcholine (1-16:0, 2-18:1) ⇌ triglyceride (1-18:1, 2-18:2, 3-18:1) + 1-acylglycerophosphocholine (16:0) in the endoplasmic reticulum membrane. PC (1-16:0, 2-18:1) diacylglycerol (1-18:1, 2-18:2) acyltransferase, endoplasmic reticulum membrane, encoded by PAPLA_04447.
- diglyceride (1-18:1, 2-18:2) + phosphatidylcholine (1-18:1, 2-18:1) ⇌ triglyceride (1-18:1, 2-18:2, 3-18:1) + 1-acylglycerophosphocholine (18:1) in the endoplasmic reticulum membrane. PC (1-18:1, 2-18:1) diacylglycerol (1-18:1, 2-18:2) acyltransferase, endoplasmic reticulum membrane, encoded by PAPLA_04447.
- diglyceride (1-18:1, 2-18:2) + phosphatidylethanolamine (1-16:0, 2-18:1) ⇌ triglyceride (1-18:1, 2-18:2, 3-18:1) + 1-acylglycerophosphoethanolamine (16:0) in the endoplasmic reticulum membrane. PE (1-16:0, 2-18:1) diacylglycerol (1-18:1, 2-18:2) acyltransferase, endoplasmic reticulum membrane, encoded by PAPLA_04447.
- triglyceride (1-18:1, 2-18:2, 3-18:1) [endoplasmic reticulum membrane] → 0.28044 C18:2 chain [cytoplasm] + 0.88341 triglyceride backbone [cytoplasm] + 0.56492 C18:1 chain [cytoplasm]. triglyceride (1-18:1, 2-18:2, 3-18:1) [endoplasmic reticulum membrane] SLIME rxn, no gene assigned.
- phosphatidylethanolamine (1-16:0, 2-18:2) + diglyceride (1-18:1, 2-18:2) ⇌ triglyceride (1-18:1, 2-18:2, 3-18:2) + 1-acylglycerophosphoethanolamine (16:0) in the endoplasmic reticulum membrane. PE (1-16:0, 2-18:2) diacylglycerol (1-18:1, 2-18:2) acyltransferase, endoplasmic reticulum membrane, encoded by PAPLA_04447.
- phosphatidylcholine (1-16:0, 2-18:2) + diglyceride (1-18:1, 2-18:2) ⇌ triglyceride (1-18:1, 2-18:2, 3-18:2) + 1-acylglycerophosphocholine (16:0) in the endoplasmic reticulum membrane. PC (1-16:0, 2-18:2) diacylglycerol (1-18:1, 2-18:2) acyltransferase, endoplasmic reticulum membrane, encoded by PAPLA_04447.
- diglyceride (1-18:1, 2-18:2) + phosphatidylcholine (1-18:1, 2-18:2) ⇌ triglyceride (1-18:1, 2-18:2, 3-18:2) + 1-acylglycerophosphocholine (18:1) in the endoplasmic reticulum membrane. PC (1-18:1, 2-18:2) diacylglycerol (1-18:1, 2-18:2) acyltransferase, endoplasmic reticulum membrane, encoded by PAPLA_04447.
- diglyceride (1-18:1, 2-18:2) + phosphatidylethanolamine (1-18:1, 2-18:2) ⇌ triglyceride (1-18:1, 2-18:2, 3-18:2) + 1-acylglycerophosphoethanolamine (18:1) in the endoplasmic reticulum membrane. PE (1-18:1, 2-18:2) diacylglycerol (1-18:1, 2-18:2) acyltransferase, endoplasmic reticulum membrane, encoded by PAPLA_04447.
- H2O + 1-acylglycerophosphocholine (16:0) → H+ + palmitate + sn-glycero-3-phosphocholine in the endoplasmic reticulum membrane. LPC phospholipase B (16:0), endoplasmic reticulum membrane, encoded by PAPLA_03331 or PAPLA_03332.
- 1-acylglycerophosphocholine (16:0) [endoplasmic reticulum membrane] ⇌ 1-acylglycerophosphocholine (16:0) [lipid particle]. 1-acylglycerophosphocholine (16:0) transport, ER membrane-lipid particle, no gene assigned.
- triglyceride (1-16:0, 2-18:1, 3-18:1) [endoplasmic reticulum membrane] → 0.85939 triglyceride backbone [cytoplasm] + 0.25642 C16:0 chain [cytoplasm] + 0.56492 C18:1 chain [cytoplasm]. triglyceride (1-16:0, 2-18:1, 3-18:1) [endoplasmic reticulum membrane] SLIME rxn, no gene assigned.
- phosphatidylcholine (1-16:0, 2-18:2) + H2O → linoleate + H+ + 1-acylglycerophosphocholine (16:0) in the endoplasmic reticulum membrane. PC phospholipase B (1-16:0, 2-18:2), endoplasmic reticulum membrane, encoded by PAPLA_03331 or PAPLA_03332.
- phosphatidylcholine (1-16:0, 2-18:2) [endoplasmic reticulum membrane] ⇌ phosphatidylcholine (1-16:0, 2-18:2) [cell envelope]. phosphatidylcholine (1-16:0, 2-18:2) transport, ER membrane-cell envelope, no gene assigned.
- phosphatidylcholine (1-16:0, 2-18:2) + H2O → linoleate + 1-acylglycerophosphocholine (16:0) + H+ in the cell envelope. PC phospholipase B (1-16:0, 2-18:2), cell envelope, encoded by PAPLA_05497.
- 1-acylglycerophosphocholine (16:0) + H2O → H+ + sn-glycero-3-phosphocholine + palmitate in the cell envelope. LPC phospholipase B (16:0), cell envelope, encoded by PAPLA_05497.
- phosphatidylcholine (1-16:0, 2-18:2) + H2O → phosphatidate (1-16:0, 2-18:2) + choline + H+ in the cell envelope. PC phospholipase D (1-16:0, 2-18:2), cell envelope, encoded by PAPLA_05089 or PAPLA_05090 or PAPLA_05214.
- phosphatidate (1-16:0, 2-18:2) [endoplasmic reticulum membrane] ⇌ phosphatidate (1-16:0, 2-18:2) [cell envelope]. phosphatidate (1-16:0, 2-18:2) transport, ER membrane-cell envelope, no gene assigned.
- choline [cell envelope] ⇌ choline [cytoplasm]. choline transport, no gene assigned.
- choline [cytoplasm] ⇌ choline [extracellular]. Protein PNS1 (pH nine-sensitive protein 1), encoded by PAPLA_04619.
- phosphatidylcholine (1-16:0, 2-18:2) [endoplasmic reticulum membrane] ⇌ phosphatidylcholine (1-16:0, 2-18:2) [lipid particle]. phosphatidylcholine (1-16:0, 2-18:2) transport, ER membrane-lipid particle, no gene assigned.
- phosphatidylcholine (1-16:0, 2-18:2) [endoplasmic reticulum membrane] ⇌ phosphatidylcholine (1-16:0, 2-18:2) [mitochondrial membrane]. phosphatidylcholine (1-16:0, 2-18:2) transport, ER membrane-mitochondrial membrane, no gene assigned.
- phosphatidylcholine (1-16:0, 2-18:2) [endoplasmic reticulum membrane] → 0.28044 C18:2 chain [cytoplasm] + 0.74205 phosphatidylcholine backbone [cytoplasm] + 0.25642 C16:0 chain [cytoplasm]. phosphatidylcholine (1-16:0, 2-18:2) [endoplasmic reticulum membrane] SLIME rxn, no gene assigned.
- phosphatidylcholine backbone [endoplasmic reticulum membrane] ⇌ phosphatidylcholine backbone [cytoplasm]. phosphatidylcholine transport, ER membrane-cytoplasm, no gene assigned.
- phosphatidylcholine (1-16:0, 2-18:2) [endoplasmic reticulum membrane] → 0.28044 C18:2 chain [cytoplasm] + 0.74205 phosphatidylcholine backbone [cytoplasm] + 0.25642 C16:0 chain [cytoplasm]. phosphatidylcholine (1-16:0, 2-18:2) [endoplasmic reticulum membrane] SLIME rxn, no gene assigned.
- diglyceride (1-16:0, 2-18:2) + CTP → phosphatidate (1-16:0, 2-18:2) + H+ + CDP in the endoplasmic reticulum membrane. DAG kinase (1-16:0, 2-18:2), endoplasmic reticulum membrane, encoded by PAPLA_05258.
- phosphatidate (1-16:0, 2-18:2) [endoplasmic reticulum membrane] ⇌ phosphatidate (1-16:0, 2-18:2) [Golgi membrane]. phosphatidate (1-16:0, 2-18:2) transport, ER membrane-Golgi membrane, no gene assigned.
- phosphatidate (1-16:0, 2-18:2) [endoplasmic reticulum membrane] ⇌ phosphatidate (1-16:0, 2-18:2) [mitochondrial membrane]. phosphatidate (1-16:0, 2-18:2) transport, ER membrane-mitochondrial membrane, no gene assigned.
- phosphatidate (1-16:0, 2-18:2) + CTP + H+ ⇌ CDP-diacylglycerol (1-16:0, 2-18:2) + diphosphate in the mitochondrial membrane. CDP-diacylglycerol synthase (1-16:0, 2-18:2), mitochondrial membrane, encoded by PAPLA_02551.
- CDP-diacylglycerol (1-16:0, 2-18:2) + phosphatidylglycerol (1-16:0, 2-18:1) → cardiolipin (1-16:0, 2-18:2, 3-16:0, 4-18:1) + H+ + CMP in the mitochondrial membrane. CL synthase (1-16:0, 2-18:2, 3-16:0, 4-18:1), mitochondrial membrane, encoded by PAPLA_03081.
- cardiolipin (1-16:0, 2-18:2, 3-16:0, 4-18:1) + H2O → monolysocardiolipin (2-18:2, 3-16:0, 4-18:1) + H+ + palmitate in the mitochondrial membrane. CL (1-16:0, 2-18:2, 3-16:0, 4-18:1) phospholipase (1-position), mitochondrial membrane, no gene assigned.
- cardiolipin (1-16:0, 2-18:2, 3-16:0, 4-18:1) + H2O → monolysocardiolipin (1-16:0, 2-18:2, 4-18:1) + H+ + palmitate in the mitochondrial membrane. CL (1-16:0, 2-18:2, 3-16:0, 4-18:1) phospholipase (3-position), mitochondrial membrane, no gene assigned.
- CDP-diacylglycerol (1-16:0, 2-18:2) + phosphatidylglycerol (1-16:0, 2-18:2) → cardiolipin (1-16:0, 2-18:2, 3-16:0, 4-18:2) + H+ + CMP in the mitochondrial membrane. CL synthase (1-16:0, 2-18:2, 3-16:0, 4-18:2), mitochondrial membrane, encoded by PAPLA_03081.
- cardiolipin (1-16:0, 2-18:2, 3-16:0, 4-18:2) + H2O → monolysocardiolipin (2-18:2, 3-16:0, 4-18:2) + H+ + palmitate in the mitochondrial membrane. CL (1-16:0, 2-18:2, 3-16:0, 4-18:2) phospholipase (1-position), mitochondrial membrane, no gene assigned.
- monolysocardiolipin (2-18:2, 3-16:0, 4-18:2) + phosphatidylcholine (1-16:0, 2-18:1) ⇌ cardiolipin (1-18:1, 2-18:2, 3-16:0, 4-18:2) + 1-acylglycerophosphocholine (16:0) in the mitochondrial membrane. MLCL (2-18:2, 3-16:0, 4-18:2):PC (1-16:0, 2-18:1) acyltransferase, mitochondrial membrane, encoded by PAPLA_03750.
- cardiolipin (1-18:1, 2-18:2, 3-16:0, 4-18:2) + H2O → monolysocardiolipin (2-18:2, 3-16:0, 4-18:2) + oleate + H+ in the mitochondrial membrane. CL (1-18:1, 2-18:2, 3-16:0, 4-18:2) phospholipase (1-position), mitochondrial membrane, no gene assigned.
- cardiolipin (1-18:1, 2-18:2, 3-16:0, 4-18:2) + H2O → monolysocardiolipin (1-18:1, 2-18:2, 4-18:2) + H+ + palmitate in the mitochondrial membrane. CL (1-18:1, 2-18:2, 3-16:0, 4-18:2) phospholipase (3-position), mitochondrial membrane, no gene assigned.
- monolysocardiolipin (1-18:1, 2-18:2, 4-18:2) + phosphatidylcholine (1-16:0, 2-18:1) ⇌ cardiolipin (1-18:1, 2-18:2, 3-18:1, 4-18:2) + 1-acylglycerophosphocholine (16:0) in the mitochondrial membrane. MLCL (1-18:1, 2-18:2, 4-18:2):PC (1-16:0, 2-18:1) acyltransferase, mitochondrial membrane, encoded by PAPLA_03750.
- cardiolipin (1-18:1, 2-18:2, 3-18:1, 4-18:2) + H2O → monolysocardiolipin (2-18:2, 3-18:1, 4-18:2) + oleate + H+ in the mitochondrial membrane. CL (1-18:1, 2-18:2, 3-18:1, 4-18:2) phospholipase (1-position), mitochondrial membrane, no gene assigned.
- cardiolipin (1-18:1, 2-18:2, 3-18:1, 4-18:2) + H2O → monolysocardiolipin (1-18:1, 2-18:2, 4-18:2) + oleate + H+ in the mitochondrial membrane. CL (1-18:1, 2-18:2, 3-18:1, 4-18:2) phospholipase (3-position), mitochondrial membrane, no gene assigned.
- cardiolipin (1-18:1, 2-18:2, 3-18:1, 4-18:2) [mitochondrial membrane] → 0.56088 C18:2 chain [cytoplasm] + 1.4539 cardiolipin backbone [mitochondrial membrane] + 0.56492 C18:1 chain [cytoplasm]. cardiolipin (1-18:1, 2-18:2, 3-18:1, 4-18:2) [mitochondrial membrane] SLIME rxn, no gene assigned.
- cardiolipin backbone [mitochondrial membrane] → cardiolipin backbone [cytoplasm]. cardiolipin transport, no gene assigned.
- 1-acylglycerophosphocholine (16:0) + oleoyl-CoA → phosphatidylcholine (1-16:0, 2-18:1) + CoA in the mitochondrial membrane. lysoPC acyltransferase (1-16:0, 2-18:1), mitochondrial membrane, no gene assigned.
- monolysocardiolipin (1-18:1, 2-18:1, 4-18:1) + phosphatidylcholine (1-16:0, 2-18:1) ⇌ cardiolipin (1-18:1, 2-18:1, 3-18:1, 4-18:1) + 1-acylglycerophosphocholine (16:0) in the mitochondrial membrane. MLCL (1-18:1, 2-18:1, 4-18:1):PC (1-16:0, 2-18:1) acyltransferase, mitochondrial membrane, encoded by PAPLA_03750.
- cardiolipin (1-18:1, 2-18:1, 3-18:1, 4-18:1) + H2O → monolysocardiolipin (2-18:1, 3-18:1, 4-18:1) + oleate + H+ in the mitochondrial membrane. CL (1-18:1, 2-18:1, 3-18:1, 4-18:1) phospholipase (1-position), mitochondrial membrane, no gene assigned.
- cardiolipin (1-18:1, 2-18:1, 3-18:1, 4-18:1) + H2O → monolysocardiolipin (1-18:1, 2-18:1, 4-18:1) + oleate + H+ in the mitochondrial membrane. CL (1-18:1, 2-18:1, 3-18:1, 4-18:1) phospholipase (3-position), mitochondrial membrane, no gene assigned.
- cardiolipin (1-18:1, 2-18:1, 3-18:1, 4-18:1) [mitochondrial membrane] → 1.458 cardiolipin backbone [mitochondrial membrane] + 1.1298 C18:1 chain [cytoplasm]. cardiolipin (1-18:1, 2-18:1, 3-18:1, 4-18:1) [mitochondrial membrane] SLIME rxn, no gene assigned.
- linoleoyl-CoA + 1-acylglycerophosphocholine (16:0) → phosphatidylcholine (1-16:0, 2-18:2) + CoA in the mitochondrial membrane. lysoPC acyltransferase (1-16:0, 2-18:2), mitochondrial membrane, no gene assigned.
- monolysocardiolipin (1-18:1, 2-18:1, 4-18:2) + phosphatidylcholine (1-16:0, 2-18:1) ⇌ cardiolipin (1-18:1, 2-18:1, 3-18:1, 4-18:2) + 1-acylglycerophosphocholine (16:0) in the mitochondrial membrane. MLCL (1-18:1, 2-18:1, 4-18:2):PC (1-16:0, 2-18:1) acyltransferase, mitochondrial membrane, encoded by PAPLA_03750.
- cardiolipin (1-18:1, 2-18:1, 3-18:1, 4-18:2) + H2O → monolysocardiolipin (2-18:1, 3-18:1, 4-18:2) + oleate + H+ in the mitochondrial membrane. CL (1-18:1, 2-18:1, 3-18:1, 4-18:2) phospholipase (1-position), mitochondrial membrane, no gene assigned.
- cardiolipin (1-18:1, 2-18:1, 3-18:1, 4-18:2) + H2O → monolysocardiolipin (1-18:1, 2-18:1, 4-18:2) + oleate + H+ in the mitochondrial membrane. CL (1-18:1, 2-18:1, 3-18:1, 4-18:2) phospholipase (3-position), mitochondrial membrane, no gene assigned.
- cardiolipin (1-18:1, 2-18:1, 3-18:1, 4-18:2) [mitochondrial membrane] → 0.28044 C18:2 chain [cytoplasm] + 1.456 cardiolipin backbone [mitochondrial membrane] + 0.84738 C18:1 chain [cytoplasm]. cardiolipin (1-18:1, 2-18:1, 3-18:1, 4-18:2) [mitochondrial membrane] SLIME rxn, no gene assigned.
- monolysocardiolipin (2-18:1, 3-16:0, 4-18:1) + phosphatidylcholine (1-16:0, 2-18:1) ⇌ 1-acylglycerophosphocholine (16:0) + cardiolipin (1-18:1, 2-18:1, 3-16:0, 4-18:1) in the mitochondrial membrane. MLCL (2-18:1, 3-16:0, 4-18:1):PC (1-16:0, 2-18:1) acyltransferase, mitochondrial membrane, encoded by PAPLA_03750.
- monolysocardiolipin (2-18:1, 3-16:0, 4-18:2) + phosphatidylcholine (1-16:0, 2-18:1) ⇌ cardiolipin (1-18:1, 2-18:1, 3-16:0, 4-18:2) + 1-acylglycerophosphocholine (16:0) in the mitochondrial membrane. MLCL (2-18:1, 3-16:0, 4-18:2):PC (1-16:0, 2-18:1) acyltransferase, mitochondrial membrane, encoded by PAPLA_03750.
- cardiolipin (1-18:1, 2-18:1, 3-16:0, 4-18:2) + H2O → monolysocardiolipin (2-18:1, 3-16:0, 4-18:2) + oleate + H+ in the mitochondrial membrane. CL (1-18:1, 2-18:1, 3-16:0, 4-18:2) phospholipase (1-position), mitochondrial membrane, no gene assigned.
- cardiolipin (1-18:1, 2-18:1, 3-16:0, 4-18:2) + H2O → monolysocardiolipin (1-18:1, 2-18:1, 4-18:2) + H+ + palmitate in the mitochondrial membrane. CL (1-18:1, 2-18:1, 3-16:0, 4-18:2) phospholipase (3-position), mitochondrial membrane, no gene assigned.
- monolysocardiolipin (2-18:1, 3-18:0, 4-18:1) + phosphatidylcholine (1-16:0, 2-18:1) ⇌ cardiolipin (1-18:1, 2-18:1, 3-18:0, 4-18:1) + 1-acylglycerophosphocholine (16:0) in the mitochondrial membrane. MLCL (2-18:1, 3-18:0, 4-18:1):PC (1-16:0, 2-18:1) acyltransferase, mitochondrial membrane, encoded by PAPLA_03750.
- monolysocardiolipin (2-18:1, 3-18:0, 4-18:2) + phosphatidylcholine (1-16:0, 2-18:1) ⇌ cardiolipin (1-18:1, 2-18:1, 3-18:0, 4-18:2) + 1-acylglycerophosphocholine (16:0) in the mitochondrial membrane. MLCL (2-18:1, 3-18:0, 4-18:2):PC (1-16:0, 2-18:1) acyltransferase, mitochondrial membrane, encoded by PAPLA_03750.
- monolysocardiolipin (2-18:2, 3-18:0, 4-18:2) + phosphatidylcholine (1-16:0, 2-18:1) ⇌ cardiolipin (1-18:1, 2-18:2, 3-18:0, 4-18:2) + 1-acylglycerophosphocholine (16:0) in the mitochondrial membrane. MLCL (2-18:2, 3-18:0, 4-18:2):PC (1-16:0, 2-18:1) acyltransferase, mitochondrial membrane, encoded by PAPLA_03750.
- H2O + cardiolipin (1-18:1, 2-18:1, 3-16:0, 4-18:1) → oleate + H+ + monolysocardiolipin (2-18:1, 3-16:0, 4-18:1) in the mitochondrial membrane. CL (1-18:1, 2-18:1, 3-16:0, 4-18:1) phospholipase (1-position), mitochondrial membrane, no gene assigned.
- H2O + cardiolipin (1-18:1, 2-18:1, 3-16:0, 4-18:1) → monolysocardiolipin (1-18:1, 2-18:1, 4-18:1) + H+ + palmitate in the mitochondrial membrane. CL (1-18:1, 2-18:1, 3-16:0, 4-18:1) phospholipase (3-position), mitochondrial membrane, no gene assigned.
- phosphatidylcholine (1-16:0, 2-18:1) [endoplasmic reticulum membrane] ⇌ phosphatidylcholine (1-16:0, 2-18:1) [mitochondrial membrane]. phosphatidylcholine (1-16:0, 2-18:1) transport, ER membrane-mitochondrial membrane, no gene assigned.
- cardiolipin (1-16:0, 2-18:2, 3-16:0, 4-18:2) + H2O → monolysocardiolipin (1-16:0, 2-18:2, 4-18:2) + H+ + palmitate in the mitochondrial membrane. CL (1-16:0, 2-18:2, 3-16:0, 4-18:2) phospholipase (3-position), mitochondrial membrane, no gene assigned.
- CDP-diacylglycerol (1-16:0, 2-18:2) + phosphatidylglycerol (1-18:1, 2-18:1) → cardiolipin (1-16:0, 2-18:2, 3-18:1, 4-18:1) + H+ + CMP in the mitochondrial membrane. CL synthase (1-16:0, 2-18:2, 3-18:1, 4-18:1), mitochondrial membrane, encoded by PAPLA_03081.
- cardiolipin (1-16:0, 2-18:2, 3-18:1, 4-18:1) + H2O → monolysocardiolipin (2-18:2, 3-18:1, 4-18:1) + H+ + palmitate in the mitochondrial membrane. CL (1-16:0, 2-18:2, 3-18:1, 4-18:1) phospholipase (1-position), mitochondrial membrane, no gene assigned.
- cardiolipin (1-16:0, 2-18:2, 3-18:1, 4-18:1) + H2O → oleate + monolysocardiolipin (1-16:0, 2-18:2, 4-18:1) + H+ in the mitochondrial membrane. CL (1-16:0, 2-18:2, 3-18:1, 4-18:1) phospholipase (3-position), mitochondrial membrane, no gene assigned.
- CDP-diacylglycerol (1-16:0, 2-18:2) + phosphatidylglycerol (1-18:1, 2-18:2) → cardiolipin (1-16:0, 2-18:2, 3-18:1, 4-18:2) + H+ + CMP in the mitochondrial membrane. CL synthase (1-16:0, 2-18:2, 3-18:1, 4-18:2), mitochondrial membrane, encoded by PAPLA_03081.
- cardiolipin (1-16:0, 2-18:2, 3-18:1, 4-18:2) + H2O → monolysocardiolipin (2-18:2, 3-18:1, 4-18:2) + H+ + palmitate in the mitochondrial membrane. CL (1-16:0, 2-18:2, 3-18:1, 4-18:2) phospholipase (1-position), mitochondrial membrane, no gene assigned.
- cardiolipin (1-16:0, 2-18:2, 3-18:1, 4-18:2) + H2O → oleate + monolysocardiolipin (1-16:0, 2-18:2, 4-18:2) + H+ in the mitochondrial membrane. CL (1-16:0, 2-18:2, 3-18:1, 4-18:2) phospholipase (3-position), mitochondrial membrane, no gene assigned.
- CDP-diacylglycerol (1-16:0, 2-18:2) + glycerol 3-phosphate → 3-(3-sn-phosphatidyl)-sn-glycerol 1-phosphate (1-16:0, 2-18:2) + H+ + CMP in the mitochondrial membrane. phosphatidylglycerolphosphate synthase (1-16:0, 2-18:2), mitochondrial membrane, encoded by PAPLA_03226.
- 3-(3-sn-phosphatidyl)-sn-glycerol 1-phosphate (1-16:0, 2-18:2) + H2O → phosphatidylglycerol (1-16:0, 2-18:2) + phosphate in the mitochondrial membrane. PGP phosphatase (1-16:0, 2-18:2), mitochondrial membrane, encoded by PAPLA_01052.
- phosphatidylglycerol (1-16:0, 2-18:2) + CDP-diacylglycerol (1-16:0, 2-18:1) → cardiolipin (1-16:0, 2-18:1, 3-16:0, 4-18:2) + H+ + CMP in the mitochondrial membrane. CL synthase (1-16:0, 2-18:1, 3-16:0, 4-18:2), mitochondrial membrane, encoded by PAPLA_03081.
- cardiolipin (1-16:0, 2-18:1, 3-16:0, 4-18:2) + H2O → monolysocardiolipin (2-18:1, 3-16:0, 4-18:2) + H+ + palmitate in the mitochondrial membrane. CL (1-16:0, 2-18:1, 3-16:0, 4-18:2) phospholipase (1-position), mitochondrial membrane, no gene assigned.
- cardiolipin (1-16:0, 2-18:1, 3-16:0, 4-18:2) + H2O → monolysocardiolipin (1-16:0, 2-18:1, 4-18:2) + H+ + palmitate in the mitochondrial membrane. CL (1-16:0, 2-18:1, 3-16:0, 4-18:2) phospholipase (3-position), mitochondrial membrane, no gene assigned.
- phosphatidylglycerol (1-16:0, 2-18:2) + CDP-diacylglycerol (1-18:1, 2-18:1) → cardiolipin (1-18:1, 2-18:1, 3-16:0, 4-18:2) + H+ + CMP in the mitochondrial membrane. CL synthase (1-18:1, 2-18:1, 3-16:0, 4-18:2), mitochondrial membrane, encoded by PAPLA_03081.
- phosphatidylglycerol (1-16:0, 2-18:2) + CDP-diacylglycerol (1-18:1, 2-18:2) → cardiolipin (1-18:1, 2-18:2, 3-16:0, 4-18:2) + H+ + CMP in the mitochondrial membrane. CL synthase (1-18:1, 2-18:2, 3-16:0, 4-18:2), mitochondrial membrane, encoded by PAPLA_03081.
- phosphatidylglycerol (1-16:0, 2-18:2) + H2O → diglyceride (1-16:0, 2-18:2) + H+ + glycerol 3-phosphate in the mitochondrial membrane. PG phospholipase C (1-16:0, 2-18:2), mitochondrial membrane, encoded by PAPLA_05717 or PAPLA_06220.
- diglyceride (1-16:0, 2-18:2) [endoplasmic reticulum membrane] ⇌ diglyceride (1-16:0, 2-18:2) [mitochondrial membrane]. diglyceride (1-16:0, 2-18:2) transport, ER membrane-mitochondrial membrane, no gene assigned.
- glycerol 3-phosphate [mitochondrion] ⇌ glycerol 3-phosphate [mitochondrial membrane]. glycerol 3-phosphate transport, mitochondrion-mitochondrial membrane, no gene assigned.
- CDP-diacylglycerol (1-16:0, 2-18:1) + glycerol 3-phosphate → H+ + CMP + 3-(3-sn-phosphatidyl)-sn-glycerol 1-phosphate (1-16:0, 2-18:1) in the mitochondrial membrane. phosphatidylglycerolphosphate synthase (1-16:0, 2-18:1), mitochondrial membrane, encoded by PAPLA_03226.
- 3-(3-sn-phosphatidyl)-sn-glycerol 1-phosphate (1-16:0, 2-18:1) + H2O → phosphate + phosphatidylglycerol (1-16:0, 2-18:1) in the mitochondrial membrane. PGP phosphatase (1-16:0, 2-18:1), mitochondrial membrane, encoded by PAPLA_01052.
- CDP-diacylglycerol (1-18:1, 2-18:1) + phosphatidylglycerol (1-16:0, 2-18:1) → H+ + CMP + cardiolipin (1-18:1, 2-18:1, 3-16:0, 4-18:1) in the mitochondrial membrane. CL synthase (1-18:1, 2-18:1, 3-16:0, 4-18:1), mitochondrial membrane, encoded by PAPLA_03081.
- CDP-diacylglycerol (1-18:1, 2-18:2) + phosphatidylglycerol (1-16:0, 2-18:1) → cardiolipin (1-18:1, 2-18:2, 3-16:0, 4-18:1) + H+ + CMP in the mitochondrial membrane. CL synthase (1-18:1, 2-18:2, 3-16:0, 4-18:1), mitochondrial membrane, encoded by PAPLA_03081.
- cardiolipin (1-18:1, 2-18:2, 3-16:0, 4-18:1) + H2O → monolysocardiolipin (2-18:2, 3-16:0, 4-18:1) + oleate + H+ in the mitochondrial membrane. CL (1-18:1, 2-18:2, 3-16:0, 4-18:1) phospholipase (1-position), mitochondrial membrane, no gene assigned.
- cardiolipin (1-18:1, 2-18:2, 3-16:0, 4-18:1) + H2O → monolysocardiolipin (1-18:1, 2-18:2, 4-18:1) + H+ + palmitate in the mitochondrial membrane. CL (1-18:1, 2-18:2, 3-16:0, 4-18:1) phospholipase (3-position), mitochondrial membrane, no gene assigned.
- H2O + phosphatidylglycerol (1-16:0, 2-18:1) → H+ + glycerol 3-phosphate + diglyceride (1-16:0, 2-18:1) in the mitochondrial membrane. PG phospholipase C (1-16:0, 2-18:1), mitochondrial membrane, encoded by PAPLA_05717 or PAPLA_06220.